Chorismate biosynthesis in Buchnera aphidicola subsp. Schizaphis graminum (strain Sg)

Class: Metabolic intermediate biosynthesis

Sub-pathway: chorismate from D-erythrose 4-phosphate and phosphoenolpyruvate
Step 1 of 7: Phospho-2-dehydro-3-deoxyheptonate aldolase, Trp-sensitive, gene aroH (BUsg_116), UniProt P46245, EC 2.5.1.54
  D-erythrose 4-phosphate + phosphoenolpyruvate + H2O = 7-phospho-2-dehydro-3-deoxy-D-arabino-heptonate + phosphate [RHEA:14717]
  Location: Cytoplasm
Step 2 of 7: 3-dehydroquinate synthase, gene aroB (BUsg_519), UniProt Q8K939, EC 4.2.3.4
  7-phospho-2-dehydro-3-deoxy-D-arabino-heptonate = 3-dehydroquinate + phosphate [RHEA:21968]
  Cofactors: NAD(+), Co(2+), Zn(2+)
  Location: Cytoplasm
  Function: Catalyzes the conversion of 3-deoxy-D-arabino-heptulosonate 7-phosphate (DAHP) to dehydroquinate (DHQ).
  Evidence for the pathway: by sequence model
Step 3 of 7: 3-dehydroquinate dehydratase, gene aroQ (BUsg_386), UniProt Q8K9F1, EC 4.2.1.10
  3-dehydroquinate = 3-dehydroshikimate + H2O [RHEA:21096]
Step 4 of 7: Shikimate dehydrogenase (NADP(+)), gene aroE (BUsg_474), UniProt P46240, EC 1.1.1.25
  shikimate + NADP(+) = 3-dehydroshikimate + NADPH + H(+) [RHEA:17737]
  Evidence for the pathway: by sequence model
Step 5 of 7: Shikimate kinase, gene aroK (BUsg_520), UniProt Q8K938, EC 2.7.1.71
  shikimate + ATP = 3-phosphoshikimate + ADP + H(+) [RHEA:13121]
  Cofactors: Mg(2+)
  Location: Cytoplasm
  Evidence for the pathway: by sequence model
Step 6 of 7: 3-phosphoshikimate 1-carboxyvinyltransferase, gene aroA (BUsg_301), UniProt Q59178, EC 2.5.1.19
  3-phosphoshikimate + phosphoenolpyruvate => 5-O-(1-carboxyvinyl)-3-phosphoshikimate + phosphate [RHEA:21256]
  Location: Cytoplasm
  Function: Catalyzes the transfer of the enolpyruvyl moiety of phosphoenolpyruvate (PEP) to the 5-hydroxyl of shikimate-3-phosphate (S3P) to produce enolpyruvyl shikimate-3-phosphate and inorganic phosphate.
  Evidence for the pathway: by sequence model
Step 7 of 7: Chorismate synthase, gene aroC (BUsg_090), UniProt Q9ZHE9, EC 4.2.3.5
  5-O-(1-carboxyvinyl)-3-phosphoshikimate = chorismate + phosphate [RHEA:21020]
  Cofactors: FMNH2
  Function: Catalyzes the anti-1,4-elimination of the C-3 phosphate and the C-6 proR hydrogen from 5-enolpyruvylshikimate-3-phosphate (EPSP) to yield chorismate, which is the branch point compound that serves as the starting substrate for the three terminal pathways of aromatic amino acid biosynthesis. This reaction introduces a second double bond into the aromatic ring system.
  Evidence for the pathway: by sequence model
